pavine N-methyltransferase
Rhea reaction RHEA:76051

Enzyme classification: EC 2.1.1.300, pavine N-methyltransferase
Equation: (S)-scoulerine + S-adenosyl-L-methionine = (S)-cis-N-methylscoulerine + S-adenosyl-L-homocysteine
Left side:
- (S)-scoulerine: CHEBI:17129; formula C19H21NO4, charge 0; SMILES COc1cc2c(cc1O)[C@@H]1Cc3ccc(OC)c(O)c3CN1CC2
- S-adenosyl-L-methionine [S-adenosyl-L-methionine zwitterion]: CHEBI:59789; formula C15H23N6O5S, charge 1; SMILES C[S+](CC[C@H]([NH3+])C(=O)[O-])C[C@H]1O[C@@H](n2cnc3c(N)ncnc32)[C@H](O)[C@@H]1O
Right side:
- (S)-cis-N-methylscoulerine [cyclanoline]: CHEBI:76923; formula C20H24NO4, charge 1; SMILES COc1cc2c(cc1O)[C@@H]1Cc3ccc(OC)c(O)c3C[N@+]1(C)CC2
- S-adenosyl-L-homocysteine [S-adenosyl-L-homocysteine zwitterion]: CHEBI:57856; formula C14H20N6O5S, charge 0; SMILES Nc1ncnc2c1ncn2[C@@H]1O[C@H](CSCC[C@H]([NH3+])C(=O)[O-])[C@@H](O)[C@H]1O
Reaction SMILES (left to right): [H][C@@]12CC3=C(CN1CCC1=C2C=C(O)C(OC)=C1)C(O)=C(OC)C=C3.C[S+](CC[C@H]([NH3+])C(=O)[O-])C[C@H]1O[C@@H](N2C=NC3=C2N=CN=C3N)[C@H](O)[C@@H]1O>>[H][C@@]12CC3=C(C[N@+]1(C)CCC1=C2C=C(O)C(OC)=C1)C(O)=C(OC)C=C3.NC1=NC=NC2=C1N=CN2[C@@H]1O[C@H](CSCC[C@H]([NH3+])C(=O)[O-])[C@@H](O)[C@H]1O
Status: approved, chemically balanced.
Gene Ontology function: GO:0030782 (S)-tetrahydroprotoberberine N-methyltransferase activity
Specific form of: an (S)-7,8,13,14-tetrahydroprotoberberine + S-adenosyl-L-methionine = an (S)-cis-N-methyl-7,8,13,14-tetrahydroprotoberberine + S-adenosyl-L-homocysteine (RHEA:76067)

Enzymes curated in Swiss-Prot (2 proteins, 2 organisms):
- Eschscholzia californica (California poppy): TNMT, (S)-tetrahydroprotoberberine N-methyltransferase (C3SBS8; experimental; PMID:19624470)
- Thalictrum flavum subsp. glaucum (Yellow meadow rue): PavNMT, Pavine N-methyltransferase (C3SBW0; physiological direction left-to-right; experimental; PMID:19624470, PMID:27573242)

Literature: PMID:27573242, PMID:19624470
